Caesalpinbondin A, a Novel Diterpenoid Lactone With an Unprecedented Carbon Skeleton from the Seeds of Caesalpinia bonduc
Caesalpinbondin A, a Novel Diterpenoid Lactone With an Unprecedented Carbon Skeleton from the Seeds of Caesalpinia bonduc . Dong-Qing Fei, et al. Front Chem. 2022;10:911543. PMC9263540, F1

Plausible biosynthetic pathway for 1.
